Organism: Granulibacter bethesdensis (strain ATCC BAA-1260 / CGDNIH1)

Member: 2-dehydro-3-deoxyphosphooctonate aldolase, gene kdsA (GbCGDNIH1_0829), UniProt Q0BTX5, EC 2.5.1.55
  D-arabinose 5-phosphate + phosphoenolpyruvate + H2O = 3-deoxy-alpha-D-manno-2-octulosonate-8-phosphate + phosphate [RHEA:14053]
  Location: Cytoplasm
  Evidence for the pathway: by sequence model

Pathway: lipopolysaccharide biosynthesis (bacterial outer membrane biogenesis) in Granulibacter bethesdensis (strain ATCC BAA-1260 / CGDNIH1).
